Reaction: N-Demethyl-desepoxymaytansinol + 2-Methylpropanoyl-CoA <=> N-Demethyl-desepoxyansamitocin P-3 + CoA
KEGG reaction R09854

[Equation]
N-Demethyl-desepoxymaytansinol + 2-Methylpropanoyl-CoA <=> N-Demethyl-desepoxyansamitocin P-3 + CoA

[Compounds]
* CoA (C00010, C21H36N7O16P3S)
* 2-Methylpropanoyl-CoA (C00630, C25H42N7O17P3S)
* N-Demethyl-desepoxymaytansinol (C20136, C27H35ClN2O7)
* N-Demethyl-desepoxyansamitocin P-3 (C20137, C31H41ClN2O8)

[Substrate-product pairs]
* CoA / 2-Methylpropanoyl-CoA (RC00004)
* N-Demethyl-desepoxymaytansinol / N-Demethyl-desepoxyansamitocin P-3 (RC00055)

[Pathways]
* Biosynthesis of ansamycins (map01051)
* Biosynthesis of secondary metabolites (map01110)

[Orthologs]
* 3-O-acyltransferase (asm19, K16036)
